Mifepristone
Organism: Homo sapiens

Receptors in cell-cell communication lists:
ABCC3 (ATP-binding cassette sub-family C member 3): listed by MetaLinksDB; metabolite activation; score 727
AR (Androgen receptor): listed by MetaLinksDB; metabolite binding; score 997; metabolite inhibition; metabolite activation
ESR1 (Estrogen receptor): listed by MetaLinksDB; metabolite binding; score 969
ESR2 (Estrogen receptor beta): listed by MetaLinksDB; metabolite binding; score 696
ESRRA (Steroid hormone receptor ERR1): listed by MetaLinksDB; metabolite binding; score 509
ESRRB (Steroid hormone receptor ERR2): listed by MetaLinksDB; metabolite binding; score 509
ESRRG (Estrogen-related receptor gamma): listed by MetaLinksDB; metabolite binding; score 509
NR0B1 (Nuclear receptor subfamily 0 group B member 1): listed by MetaLinksDB; metabolite binding; score 509
NR0B2 (Nuclear receptor subfamily 0 group B member 2): listed by MetaLinksDB; metabolite binding; score 509
NR1H2 (Oxysterols receptor LXR-beta): listed by MetaLinksDB; metabolite binding; score 548
NR1H3 (Oxysterols receptor LXR-alpha): listed by MetaLinksDB; metabolite binding; score 604
NR1H4 (Bile acid receptor): listed by MetaLinksDB; metabolite binding; score 509
NR1I2 (Nuclear receptor subfamily 1 group I member 2): listed by MetaLinksDB; metabolite binding; score 573
NR1I3 (Nuclear receptor subfamily 1 group I member 3): listed by MetaLinksDB; metabolite binding; score 676
NR2C1 (Nuclear receptor subfamily 2 group C member 1): listed by MetaLinksDB; metabolite binding; score 509
NR2C2 (Nuclear receptor subfamily 2 group C member 2): listed by MetaLinksDB; metabolite binding; score 509
NR2E1 (Nuclear receptor subfamily 2 group E member 1): listed by MetaLinksDB; metabolite binding; score 509
NR2F1 (COUP transcription factor 1): listed by MetaLinksDB; metabolite binding; score 509
NR2F2 (COUP transcription factor 2): listed by MetaLinksDB; metabolite binding; score 509
NR2F6 (Nuclear receptor subfamily 2 group F member 6): listed by MetaLinksDB; metabolite binding; score 509
NR3C1 (Glucocorticoid receptor): listed by MetaLinksDB; metabolite binding; score 999; metabolite inhibition; metabolite activation
NR3C2 (Mineralocorticoid receptor): listed by MetaLinksDB; metabolite binding; score 805
NR6A1 (Nuclear receptor subfamily 6 group A member 1): listed by MetaLinksDB; metabolite binding; score 509
PGR (Progesterone receptor): listed by MetaLinksDB; metabolite binding; score 999; metabolite inhibition; metabolite activation
PPARD (Peroxisome proliferator-activated receptor delta): listed by MetaLinksDB; metabolite binding; score 572
PPARG (Peroxisome proliferator-activated receptor gamma): listed by MetaLinksDB; metabolite binding; score 908
RARA (Retinoic acid receptor alpha): listed by MetaLinksDB; metabolite binding; score 509
RARB (Retinoic acid receptor beta): listed by MetaLinksDB; metabolite binding; score 509
RARG (Retinoic acid receptor gamma): listed by MetaLinksDB; metabolite binding; score 571
RXRA (Retinoic acid receptor RXR-alpha): listed by MetaLinksDB; metabolite binding; score 509
RXRB (Retinoic acid receptor RXR-beta): listed by MetaLinksDB; metabolite binding; score 509
RXRG (Retinoic acid receptor RXR-gamma): listed by MetaLinksDB; metabolite binding; score 509
THRA (Thyroid hormone receptor alpha): listed by MetaLinksDB; metabolite binding; score 571
THRB (Thyroid hormone receptor beta): listed by MetaLinksDB; metabolite binding; score 571
VDR (Vitamin D3 receptor): listed by MetaLinksDB; metabolite binding; score 509